Reaction: Apaf-1 + Caspase-9-XIAP complex <-> Apaf-1-Caspase-9-XIAP complex (SABIO-RK)

Homo sapiens: enzyme, APAF1 (O14727), CASP9 (P55211), XIAP (P98170), XIAP (P98170), CASP9 (P55211), APAF1 (O14727). Source: Mathematical modeling identifies inhibitors of apoptosis as mediators of positive feedback and bistability (PMID 16978046).
  - Caspase-9-XIAP complex + Apaf-1 => Apaf-1-Caspase-9-XIAP complex